Reaction: H2O + Acetyl-L-Ala-D-Glu-L-Lys(Ac)-D-Ala-D-Ala <-> D-Alanine + Acetyl-L-Ala-D-Glu-L-Lys(Ac)-D-Ala (SABIO-RK)

Enterococcus hirae: serine-type D-Ala-D-Ala carboxypeptidase (EC 3.4.16.4).
  - H2O + Acetyl-L-Ala-D-Glu-L-Lys(Ac)-D-Ala-D-Ala => D-Alanine + Acetyl-L-Ala-D-Glu-L-Lys(Ac)-D-Ala; pH 6, 37 °C; concentration(Acetyl-L-Ala-D-Glu-L-Lys(Ac)-D-Ala-D-Ala) 0.003 M, Km(Acetyl-L-Ala-D-Glu-L-Lys(Ac)-D-Ala-D-Ala) 0.0075 M